Pathway: biotin biosynthesis
Organism: Aromatoleum aromaticum (strain DSM 19018 / LMG 30748 / EbN1) (Azoarcus sp. (strain EbN1))

Class: Cofactor biosynthesis

Member: 8-amino-7-oxononanoate synthase, gene bioF (AZOSEA34340), UniProt Q5NZF5, EC 2.3.1.47
  6-carboxyhexanoyl-[ACP] + L-alanine + H(+) = (8S)-8-amino-7-oxononanoate + holo-[ACP] + CO2 [RHEA:42288]
  Cofactors: pyridoxal 5'-phosphate
  Evidence for the pathway: by sequence model
Member: Pimeloyl-[acyl-carrier protein] methyl ester esterase, gene bioH (AZOSEA34330), UniProt Q5NZF6, EC 3.1.1.85
  6-carboxyhexanoyl-[ACP] methyl ester + H2O = 6-carboxyhexanoyl-[ACP] + methanol + H(+) [RHEA:42700]
  Location: Cytoplasm
  Function: The physiological role of BioH is to remove the methyl group introduced by BioC when the pimeloyl moiety is complete. It allows to synthesize pimeloyl-ACP via the fatty acid synthetic pathway through the hydrolysis of the ester bonds of pimeloyl-ACP esters.
  Evidence for the pathway: by sequence model

Sub-pathway: biotin from 7,8-diaminononanoate
Step 1 of 2: ATP-dependent dethiobiotin synthetase BioD, gene bioD (AZOSEA34310), UniProt Q5NZF8, EC 6.3.3.3
  (7R,8S)-7,8-diammoniononanoate + CO2 + ATP = (4R,5S)-dethiobiotin + ADP + phosphate + 3 H(+) [RHEA:15805]
  Cofactors: Mg(2+)
  Location: Cytoplasm
  Evidence for the pathway: by sequence model
Step 2 of 2: Biotin synthase, gene bioB (AZOSEA05630), UniProt Q5P7M6, EC 2.8.1.6
  (4R,5S)-dethiobiotin + (sulfur carrier)-SH + 2 reduced [2Fe-2S]-[ferredoxin] + 2 S-adenosyl-L-methionine = (sulfur carrier)-H + biotin + 2 5'-deoxyadenosine + 2 L-methionine + 2 oxidized [2Fe-2S]-[ferredoxin] [RHEA:22060]
  Cofactors: [4Fe-4S] cluster, [2Fe-2S] cluster
  Function: Catalyzes the conversion of dethiobiotin (DTB) to biotin by the insertion of a sulfur atom into dethiobiotin via a radical-based mechanism.
  Evidence for the pathway: by sequence model
